EC 3.6.1.29: bis(5'-adenosyl)-triphosphatase (BRENDA) (part 2 of 2)
Reaction: P1,P3-bis(5'-adenosyl) triphosphate + H2O = ADP + AMP

Mirandola, P.; Gobbi, G.; Sponzilli, I.; Malinverno, C.; Cavazzoni, A.; Alfieri, R.; Petronini, P.G.; Vitale, M. TRAIL-induced apoptosis of FHIT-negative lung cancer cells is inhibited by FHIT re-expression (2009), J. Cell. Physiol., 220, 493-498.
Organisms: Homo sapiens
Natural substrates and products: diadenosine oligophosphates, ApnA, have emerged as putative extra- and intracellular signaling molecules implicated in the maintenance and regulation of vital cellular functions and are now considered as a new class of signal transducers. FHIT induction protects from tumor necrosis factor-related apoptosis inducing ligand-induced cell death downstream TRAIL-receptors and likely requires its dinucleoside-triphosphate hydrolase activity, overview; P1,P3-bis(5'-adenosyl) triphosphate + H2O -> ADP + AMP (FHIT protein has been shown to function as a dinucleoside 5',5'''-P1,P3-triphosphate hydrolase, forming ADP and AMP from the Ap3A substrate. Tumor suppression by FHIT occurs in lung, gastric, and renal carcinoma-derived cell lines, with Ap3A hydrolysis by FHIT being not necessary for the tumor suppressive activity)
Substrates and products: P1,P3-bis(5'-adenosyl) triphosphate + H2O -> ADP + AMP
Inhibitors (-): suramin
Source tissue: bronchial epithelial cell line (a human SV40-immortalized normal bronchial epithelial cell line); gastric cancer cell; kidney cancer cell; lung cancer cell
Variants: FHIT-specific small interference RNA transfection of SV40-immortalized normal bronchial BEAS cells that show levels of FHIT protein comparable to those of normal bronchial cells, results in a significant increase of TRAIL-induced apoptosis
Cloning: constitutive expression of FHIT in Calu-1 cells, endogenously lacking FHIT protein, FHIT re-expression does not affect cell survival, but a Calu-1 cell clone in which the expression of FHIT is under the control of a CMV promoter, is more resistant to TRAIL-induced, i.e. tumor necrosis factor-related apoptosis inducing ligand-induced, apoptosis than the mock transfected Calu-1 clones
Names used: Ap3A hydrolase; dinucleoside 5',5'''-P1,P3-triphosphate hydrolase; Fhit; fragile histidine triad

Banerjee, H.; Palenchar, J.B.; Lukaszewicz, M.; Bojarska, E.; Stepinski, J.; Jemielity, J.; Guranowski, A.; Ng, S.; Wah, D.A.; Darzynkiewicz, E.; Bellofatto, V. Identification of the HIT-45 protein from Trypanosoma brucei as an FHIT protein/dinucleoside triphosphatase: substrate specificity studies on the recombinant and endogenous proteins (2009), RNA, 15, 1554-1564.
Organisms: Trypanosoma brucei, Trypanosoma brucei 427
Substrates and products: GpppA + H2O -> GMP + ADP + GDP + AMP [Trypanosoma brucei, Trypanosoma brucei 427]; m27,2'OGpppG + H2O -> ppm27,2'OG + guanosine monophosphate [Trypanosoma brucei, Trypanosoma brucei 427]; m2N2,7GpppG + H2O -> pm2N2,7G + guanosine diphosphate [Trypanosoma brucei]; m3N2,N2,7GpppA + H2O -> ppm3N2,N2,7G + adenosine monophosphate [Trypanosoma brucei]; m3N2,N2,7GpppG + H2O -> ppm3N2,N2,7G + guanosine monophosphate [Trypanosoma brucei]; m7GpppA + H2O -> N7-methyl-GMP + ADP + N7-methyl-GDP + AMP [Trypanosoma brucei]; m7GpppG + H2O -> pm7G + guanosine diphosphate [Trypanosoma brucei]; m7Gpppm3N6,N6,2'OA + H2O -> pm7G + ppm3N6,N6,2'OA [Trypanosoma brucei]; m7Gpppm7G + H2O -> N7-methyl-GMP + N7-methyl-GDP [Trypanosoma brucei]; m7GpppmN6A + H2O -> pm7G + ppmN6A [Trypanosoma brucei]; the enzyme does not hydrolyze Cap 4 m7Gpppm3N6,N6,2'O, Apm2'OApm2'OCpm2N3,2'OU, m7GpppApApCpU, m7GpCH2ppG, and m7Gpppm3N6,N6,2'OApm29OA [Trypanosoma brucei, Trypanosoma brucei 427]; P1-P3-bis(5'-adenosyl) triphosphate + H2O -> ADP + AMP (highest specificity) [Trypanosoma brucei, Trypanosoma brucei 427]; P1-P3-bis(5'-guanosyl) triphosphate + H2O -> GDP + GMP [Trypanosoma brucei, Trypanosoma brucei 427]; P1-P5-bis(5'-adenosyl) pentaphosphate + H2O -> adenosine monophosphate + adenosine tetraphosphate [Trypanosoma brucei]
Variants: H355N (inactive) [Trypanosoma brucei]
Cloning: expressed in Escherichia coli BL21(DE3) cells [Trypanosoma brucei]
Purification: Ni-NTA agarose column chromatography [Trypanosoma brucei]
Names used: FHIT protein/dinucleoside triphosphatase [Trypanosoma brucei]; HIT-45 protein [Trypanosoma brucei]

Martin, J.; St-Pierre, M.V.; Dufour, J.F. Hit proteins, mitochondria and cancer (2011), Biochim. Biophys. Acta, 1807, 626-632.
Organisms: Homo sapiens
Protein: FHIT (P49789)
Substrates and products: Ap3A + H2O -> ADP + AMP
Function: malfunction (a loss of FHIT expression associated with poor prognosis and beta-catenin expression); physiological function (the FHIT protein is a tumor suppressor. FHIT/ferrodoxin reductase complex generates reactive oxygen species and increases calcium uptake into the mitochondria to potentiate the effects of apoptotic agents)
Expression: down-regulated (FHIT is absent or reduced in many types of human tumors including lung, esophagus, stomach, kidney and cervical carcinomas)
Localisation: cytosol; mitochondrion
Post-translational modification: phosphoprotein (FHIT is phosphorylated at Tyr114)
Names used: Fhit; fragile histidine triad; fragile HIT protein

Krakowiak, A.; Pecherzewska, R.; Kaczmarek, R.; Tomaszewska, A.; Nawrot, B.; Stec, W.J. Evaluation of influence of Ap4A analogues on Fhit-positive HEK293T cells; cytotoxicity and ability to induce apoptosis (2011), Bioorg. Med. Chem., 19, 5053-5060.
Organisms: Homo sapiens
Protein: FHIT (P49789)
Substrates and products: P1,P3-bis(5'-adenosyl)triphosphate + H2O -> AMP + ADP (major substrate); P1,P4-bis(5'-adenosyl)tetraphosphate + H2O -> AMP + ATP (major substrate)
Inhibitors (-): O,O',O''-tris[[(2R,3S,4R,5R)-5-(6-amino-9H-purin-9-yl)-3,4-dihydroxytetrahydrofuran-2-yl]methyl] O,O',O''-propane-1,2,3-triyl tris[hydrogen (phosphorothioate)]; O,O'-bis[[(2R,3S,4R,5R)-5-(6-amino-9H-purin-9-yl)-3,4-dihydroxytetrahydrofuran-2-yl]methyl] O,O'-(2-hydroxypropane-1,3-diyl) bis[hydrogen (phosphorothioate)]; O-[1,11-bis[(2R,3S,4R,5R)-5-(6-amino-9H-purin-9-yl)-3,4-dihydroxytetrahydrofuran-2-yl]-3,9-dioxido-3,9-disulfanyl-2,4,8,10-tetraoxa-3l5,9l5-diphosphaundecan-6-yl] dihydrogen phosphorothioate; O-[3-[[[[(2R,3S,4R,5R)-5-(6-amino-9H-purin-9-yl)-3,4-dihydroxytetrahydrofuran-2-yl]methoxy](sulfanyl)phosphoryl]oxy]-2,2-bis([[[[(2R,3S,4R,5R)-5-(6-amino-9H-purin-9-yl)-3,4-dihydroxytetrahydrofuran-2-yl]methoxy](sulfanyl)phosphoryl]oxy]methyl)propyl] dihydrogen phosphorothioate; O-[3-[[[[(2R,3S,4R,5R)-5-(6-amino-9H-purin-9-yl)-3,4-dihydroxytetrahydrofuran-2-yl]methoxy](sulfanyl)phosphoryl]oxy]-2,2-bis([[[[(2R,3S,4R,5R)-5-(6-amino-9H-purin-9-yl)-3,4-dihydroxytetrahydrofuran-2-yl]methoxy](sulfanyl)phosphoryl]oxy]methyl)propyl] O-[[(2R,3S,4R,5R)-5-(6-amino-9H-purin-9-yl)-3,4-dihydroxytetrahydrofuran-2-yl]methyl] hydrogen phosphorothioate
Function: physiological function (formation of Fhit-substrate complex results in an apoptosis initiation signal while subsequent hydrolysis of ApnA terminates this action)
Source tissue: HEK-293T cell; HL-60 cell
Names used: Fhit; fragile histidine triad

Guranowski, A.; Wojdyla, A.; Zimny, J.; Wypijewska, A.; Kowalska, J.; Lukaszewicz, M.; Jemielity, J.; Darzynkiewicz, E.; Jagiello, A.; Bieganowski, P. Recognition of different nucleotidyl-derivatives as substrates of reactions catalyzed by various HIT-proteins (2010), New J. Chem., 34, 888-893.
Organisms: Arabidopsis thaliana, Homo sapiens, Trypanosoma brucei
Substrates and products: 5'-O-[amino(hydroxy)phosphoryl]adenosine + H2O -> ? (100% initial velocity of degradationin 0.1 M potassium phosphate (pH 6.8), 5 mM MgCl2, at 30°C) [Homo sapiens]; 5'-O-[amino(hydroxy)phosphoryl]adenosine + H2O -> ? (64% initial velocity of degradation) [Arabidopsis thaliana]; 5'-O-[amino(hydroxy)phosphoryl]adenosine + H2O -> ? (96% initial velocity of degradation) [Trypanosoma brucei]; 5'-O-[fluoro(hydroxy)phosphoryl]adenosine + H2O -> ? (19% initial velocity of degradation) [Arabidopsis thaliana]; 5'-O-[fluoro(hydroxy)phosphoryl]adenosine + H2O -> ? (25% initial velocity of degradation) [Homo sapiens]; 5'-O-[fluoro(hydroxy)phosphoryl]adenosine + H2O -> ? (97% initial velocity of degradation) [Trypanosoma brucei]; 5'-O-[hydroxy(sulfooxy)phosphoryl]adenosine + H2O -> ? (100% initial velocity of degradation) [Trypanosoma brucei]; 5'-O-[hydroxy(sulfooxy)phosphoryl]adenosine + H2O -> ? (48% initial velocity of degradation) [Arabidopsis thaliana]; 5'-O-[hydroxy(sulfooxy)phosphoryl]adenosine + H2O -> ? (65% initial velocity of degradation) [Homo sapiens]; di(7-methylguanosine) 50,50 0 0-P1,P3-triphosphate + H2O -> ? (1% initial velocity of degradation) [Trypanosoma brucei]; di(7-methylguanosine) 50,50 0 0-P1,P3-triphosphate + H2O -> ? (100% initial velocity of degradation) [Arabidopsis thaliana]; di(7-methylguanosine) 50,50 0 0-P1,P3-triphosphate + H2O -> ? (8% initial velocity of degradation) [Homo sapiens]; P1,P3-bis(5'-(7-methylguanosyl))triphosphate + H2O -> ? (1% initial velocities of degradation) [Trypanosoma brucei]; P1,P3-bis(5'-(7-methylguanosyl))triphosphate + H2O -> ? (100% initial velocities of degradation) [Arabidopsis thaliana]; P1,P3-bis(5'-(7-methylguanosyl))triphosphate + H2O -> ? (8% initial velocities of degradation) [Homo sapiens]; P1,P3-bis(5'-adenosyl) triphosphate + H2O -> ADP + AMP (27% initial velocity of degradation) [Arabidopsis thaliana]; P1,P3-bis(5'-adenosyl) triphosphate + H2O -> ADP + AMP (58% initial velocity of degradation) [Homo sapiens]; P1,P3-bis(5'-adenosyl)triphosphate + H2O -> ADP + AMP (72% initial velocity of degradation) [Trypanosoma brucei]; P1,P4-bis(5'-adenosyl)tetraphosphate + H2O -> AMP + ATP (27% initial velocities of degradation) [Arabidopsis thaliana]; P1,P4-bis(5'-adenosyl)tetraphosphate + H2O -> AMP + ATP (58% initial velocities of degradation) [Homo sapiens]; P1,P4-bis(5'-adenosyl)tetraphosphate + H2O -> AMP + ATP (72% initial velocities of degradation) [Trypanosoma brucei]
KM: 0.003 mM for 5'-O-[amino(hydroxy)phosphoryl]adenosine (in 0.1 M potassium phosphate (pH 6.8), 5 mM MgCl2, at 30°C) [Homo sapiens, Arabidopsis thaliana]; 0.015 mM for 5'-O-[amino(hydroxy)phosphoryl]adenosine (in 0.1 M potassium phosphate (pH 6.8), 5 mM MgCl2, at 30°C) [Trypanosoma brucei]
Names used: dinucleoside-triphosphatase [Homo sapiens, Arabidopsis thaliana, Trypanosoma brucei]; Fhit [Homo sapiens, Arabidopsis thaliana]; fragile histidine triad [Homo sapiens, Arabidopsis thaliana]; HIT45 [Trypanosoma brucei]